Organism: Xanthomonas oryzae pv. oryzae (strain MAFF 311018)

Sub-pathway: dUMP from dCTP (dUTP route)
Step 1 of 2: dCTP deaminase, gene dcd (XOO3103), UniProt Q2P0R9, EC 3.5.4.13
  dCTP + H2O + H(+) = dUTP + NH4(+) [RHEA:22680]
  Function: Catalyzes the deamination of dCTP to dUTP.
  Evidence for the pathway: by sequence model
Step 2 of 2: Deoxyuridine 5'-triphosphate nucleotidohydrolase, gene dut (XOO0464), UniProt Q2P8A8, EC 3.6.1.23
  dUTP + H2O = dUMP + diphosphate + H(+) [RHEA:10248]
  Cofactors: Mg(2+)
  Evidence for the pathway: by sequence model

Pathway: dUMP biosynthesis (pyrimidine metabolism) in Xanthomonas oryzae pv. oryzae (strain MAFF 311018).
